CPNE5: pathway-derived functional interactions
Reactome functional interaction network. Organism: Homo sapiens.

CPNE5 is acted on by [expression control] CTBP2, MEF2A, PAX5, RXRA, SPI1, TCF12.